# glmS - Chloroflexia

Organism: Chloroflexia
Source: RegPrecise 3
Regulator type: RNA regulatory element
Genomes: Herpetosiphon aurantiacus ATCC 23779 (1 genes); Chloroflexus aggregans DSM 9485 (1 genes); Roseiflexus sp. RS-1 (1 genes); Roseiflexus castenholzii DSM 13941 (1 genes); Chloroflexus sp. Y-400-fl (1 genes)

Regulated gene orthologs, most conserved first:
- glmS (Glucosamine--fructose-6-phosphate aminotransferase [isomerizing] (EC 2.6.1.16)): 5 of 5 genomes (Haur_3948, Cagg_3243, RoseRS_4064, Rcas_1205, Chy400_0502)

Biological process: Amino sugar metabolism
Effector: Glucosamine-6-phosphate
Regulator family: RF00234
